Pathway figure: Relationships between DNA methylation and hepatocellular carcinoma (HCC) proliferation, apoptosis and angiogenesis
Paper: Comprehensive review and updated analysis of DNA methylation in hepatocellular carcinoma: From basic research to clinical application. Lin Su, et al. Clin Transl Med. 2024 Nov;14(11). PMC11513202, F2
Candidate Homo sapiens genes, from OCR of the figure and alias matching: CCND1, CDK4, MDM2, CASP8

Caption: Relationships between DNA methylation and hepatocellular carcinoma (HCC) proliferation, apoptosis and angiogenesis. (A) DNA promoter hypermethylation results in the loss of p16INK4a protein expression, which facilitates the binding of CDK4 and CCND1, then activating the cell cycle. Meanwhile, DNA promoter hypermethylation also reduces p14ARF protein expression, impairs its binding with MDM‐2 and leads to the degradation of the tumour suppressor gene p53, failing to inhibit the cell cycle finally. (B) Hypermethylation of caspase‐8 (CASP8) promotor results in silencing of CASP8 gene expression and inhibiting cell apoptosis. Also, hypermethylation of TMS1 promoter leads to reduced TMS1 protein expression and ineffective blocking of nuclear factor‐kappa B (NF‐κB) and downstream tumour survival‐related genes’ transcription, then inhibiting cell apoptosis. (C) Hypomethylation of chymase 1, tyrosine kinase nonreceptor 2, transforming growth factor beta receptor II (TGFβR) and vascular endothelial growth factors 2 and 3 (VEGF2/3) gene promoters leads to increased expression of these genes. Increased expression of these genes affects the interaction between tumour cells and vascular endothelial cells and contributes to the angiogenesis. Finally, all these above DNA methylation‐related pathways contribute to the metastasis and patients’ death in HCC
